MNXR101300: reaction in the MetaNetX namespace

Reaction: UDP + Ncl4n4m2masn = UDP-N-acetyl-alpha-D-glucosamine + L4n4m2masn
Not balanced or not checked.

The same reaction in each source database:
- BiGG M16N12N3T1g: H+ + UDP C9H11N2O12P2 + Ncl4n4m2masn[g] = UDP-N-acetyl-D-glucosamine + L4n4m2masn[g]
